MNXR119857: reaction in the MetaNetX namespace

Reaction: notoamide E (MNXM1100726) + H(+) (MNXM1) + O2 (MNXM735438) + NADPH (MNXM738702) = notoamide D (MNXM149139) + NADP(+) (MNXM5) + H2O (WATER)
Mass and charge balanced.
Compounds:
- notoamide E (MNXM1100726; chebi:145684), C26H31N3O3, charge 0, SMILES C=CC(C)(C)C1=C(C[C@@H]2NC(=O)[C@@H]3CCCN3C2=O)C2=C(N1)C1=C(C=C2)OC(C)(C)C=C1
- H(+) (MNXM1; mnx:PROTON), H, charge 1, SMILES [H+]
- O2 (MNXM735438; chebi:15379), O2, charge 0, SMILES O=O
- NADPH (MNXM738702; chebi:57783), C21H26N7O17P3, charge -4, SMILES NC(=O)C1=CN([C@@H]2O[C@H](COP(=O)([O-])OP(=O)([O-])OC[C@H]3O[C@@H](N4C=NC5=C4N=CN=C5N)[C@H](OP(=O)([O-])[O-])[C@@H]3O)[C@@H](O)[C@H]2O)C=CC1
- notoamide D (MNXM149139; chebi:145686), C26H31N3O4, charge 0, SMILES C=CC(C)(C)[C@@]12NC3=C(C=CC4=C3C=CC(C)(C)O4)[C@]1(O)C[C@H]1C(=O)N3CCC[C@H]3C(=O)N12
- NADP(+) (MNXM5; chebi:58349), C21H25N7O17P3, charge -3, SMILES NC(=O)C1=CC=C[N+]([C@@H]2O[C@H](COP(=O)([O-])OP(=O)([O-])OC[C@H]3O[C@@H](N4C=NC5=C4N=CN=C5N)[C@H](OP(=O)([O-])[O-])[C@@H]3O)[C@@H](O)[C@H]2O)=C1
- H2O (WATER; mnx:WATER), H2O, charge 0, SMILES [H]O[H]
EC numbers: 1.14.13

The same reaction in each source database:
- MetaCyc RXN-16109: notoamide E + NADPH + H+ + dioxygen => notoamide D + NADP+ + H2O
- Rhea 62352: notoamide E + NADPH + O2 + H(+) = notoamide D + NADP(+) + H2O
- ModelSEED rxn46513: NADPH + O2 + H+ + notoamide E = H2O + NADP + notoamide D
